D-Maltose
Organism: Homo sapiens

Receptors in cell-cell communication lists:
1. SLC2A3 (Solute carrier family 2, facilitated glucose transporter member 3): listed by MEBOCOST; metabolite transporter